Reactions and enzymes of one metabolic pathway
- presqualene diphosphate synthase (EC 2.5.1.103); squalene synthase (EC 2.5.1.21) [Homo sapiens FDFT1; Mus musculus Fdft1; Saccharomyces cerevisiae S288C ERG9; Arabidopsis thaliana SQS1]; 4,4'-diapophytoene synthase (EC 2.5.1.96): 2 (2E,6E)-farnesyl diphosphate = diphosphate + presqualene diphosphate
   note: first step of two-step reaction (R06223, R00702+R02872)   first step of two-step reaction (R07652, R00702+R09793); This reaction is catalyzed by the presqualene diphosphate synthase (SSL-1) enzyme of the green alga |FRAME: TAX-869301|. However, it is also a partial reaction catalyzed by two different enzymes - |FRAME:RXN-13162 "EC 2.5.1.21, squalene synthase"| and |FRAME: RXN-12321 "EC 2.5.1.96, 4,4'-diapophytoene synthase"|. The product, |FRAME: CPD-465|, is only fromed by the presqualene diphosphate synthase of |FRAME: TAX-38881|. In the other two cases, it is never released from the enzyme and is directly converted to the final product, squalene and 4,4'-diapophytoene, respectively.; natural substrates
   ids: KEGG R00702; MetaCyc RXN-12263; SABIO-RK 1080; BRENDA BR49808
- botryococcene synthase (EC 1.3.1.97): C30 botryococcene + NADP+ + diphosphate = presqualene diphosphate + NADPH + H+
   note: natural substrates
   ids: MetaCyc RXN-13291; BRENDA BR50240
- botryococcene C-methyltransferase (EC 2.1.1.263); no enzyme assigned: S-adenosyl-L-methionine + C30 botryococcene = S-adenosyl-L-homocysteine + 3-methyl-1,2-didehydro-2,3-dihydrobotryococcene
   note: natural substrates
   ids: MetaCyc RXN-13282; BRENDA BR50277
- squalene methyltransferase (EC 2.1.1.262); no enzyme assigned: S-adenosyl-L-methionine + squalene = S-adenosyl-L-homocysteine + 3-methyl-1,2-didehydro-2,3-dihydrosqualene
   note: natural substrates
   ids: MetaCyc RXN-13284; BRENDA BR50274
- no enzyme assigned; squalene methyltransferase (EC 2.1.1.262): S-adenosyl-L-methionine + 3-methyl-1,2-didehydro-2,3-dihydrosqualene = S-adenosyl-L-homocysteine + 3,22-dimethyl-1,2,23,24-tetradehydro-2,3,22,23-tetrahydrosqualene
   note: natural substrates
   ids: MetaCyc RXN-13285; BRENDA BR50275
- no enzyme assigned; botryococcene C-methyltransferase (EC 2.1.1.263): S-adenosyl-L-methionine + 3-methyl-1,2-didehydro-2,3-dihydrobotryococcene = S-adenosyl-L-homocysteine + 3,20-dimethyl-1,2,21,22-tetradehydro-2,3,20,21-tetrahydrobotryococcene
   note: natural substrates
   ids: MetaCyc RXN-13283; BRENDA BR50278
- no enzyme assigned: S-adenosyl-L-methionine + 3,20-dimethyl-1,2,21,22-tetradehydro-2,3,20,21-tetrahydrobotryococcene = C33 botryococcene + S-adenosyl-L-homocysteine + H+
   note: natural substrates
   ids: MetaCyc RXN-13310
- no enzyme assigned: S-adenosyl-L-methionine + C33 botryococcene = C34 botryococcenes + S-adenosyl-L-homocysteine + H+
   note: natural substrates, generic
   ids: MetaCyc RXN-13311
- no enzyme assigned; presqualene diphosphate synthase (EC 2.5.1.103); squalene synthase (EC 2.5.1.21) [Homo sapiens FDFT1; Mus musculus Fdft1; Saccharomyces cerevisiae S288C ERG9; Arabidopsis thaliana SQS1]; Botryococcus squalene synthase (EC 1.3.1.96); botryococcene synthase (EC 1.3.1.97): presqualene diphosphate + NADPH + H+ = squalene + diphosphate + NADP+
   note: second step of two-step reaction (R06223, R00702+R02872)   following after R00702; This reaction is part of the overall reaction (see |FRAME:RXN-13162| catalyzed by squalene synthase which occurs in two steps:  1) |FRAME:RXN-12263|  2) presqualene diphosphate + NADPH = squalene + diphosphate + NADP (this reaction); natural substrates
   ids: KEGG R02872; MetaCyc RXN-13724,RXN66-281; BRENDA BR48481
Gene names in square brackets are Swiss-Prot proteins with that EC number.

Pathway: botryococcenes and methylated squalene biosynthesis (MetaCyc pathway; reactions matched in BKMS-react)